Pathway figure: The dark side of PD-1 receptor inhibition.
Paper: The dark side of PD-1 receptor inhibition. AYA LUDIN, et al. Nature. 2017 Dec 7;552(7683):41-42. PMC6136420, Figure 1|
Possible Homo sapiens genes, matched automatically to the figure's text: PDCD1, PIK3R5, PIK3R4, PIK3R6, PIK3CB, PIK3CD, PIK3CA, PIK3R3, PIK3CG

Caption: a, PD-1 is expressed on the surface of immune cells called T cells. When PD-1 is bound by a ligand produced by tumour cells, PD-1 signalling renders the T cell inactive, preventing immune responses that would destroy the tumour. Treatment with an antibody to PD-1 blocks ligand binding and so PD-1 signalling, instead promoting the PI3K signalling pathway, which is involved in T-cell activation. As such, anti-PD-1 treatment triggers an immune response, b, Wartewig et al. have demonstrated that PD-1 signalling in a mouse model of T cell non-Hodgkin’s lymphoma prevents proliferation of cancerous T cells (the source of the PD-1 ligand was not defined). In these mice, anti-PD-1 treatment can aggravate disease by reactivating the cancerous cells to enable their continuous proliferation.
